HAUS6: pathway-derived functional interactions
Reactome functional interaction network. Organism: Homo sapiens.

- HAUS6 acts on [catalysis] RAB8A.
- HAUS6 is acted on by [activation] SEPTIN2.
- HAUS6 is acted on by [catalysis, same complex, shared input] PLK1.
- HAUS6 is functionally linked, without direction, to [same complex, shared input] AHI1, AJUBA, B9D1, B9D2, BORA, C2CD3, CC2D2A, CEP164, CEP83, CEP89, FBF1, HMMR, MARK4, MKS1, MZT1, MZT2A, MZT2B, NEDD1, NME7, NPHP1, NPHP4, NUMA1, RAB11A, RAB3IP, RPGRIP1L, SCLT1, TCTN1, TCTN2, TCTN3, TMEM216, TMEM67, TPX2, TTBK2, TUBG1, TUBG2, TUBGCP2, TUBGCP3, TUBGCP4, TUBGCP5, TUBGCP6.
- HAUS6 is functionally linked, without direction, to [same complex] ACTR1A, AKAP9, ALMS1, AURKA, CCP110, CDK1, CDK5RAP2, CEP131, CEP135, CEP152, CEP162, CEP192, CEP250, CEP290, CEP41, CEP43, CEP57, CEP63, CEP70, CEP72, CEP76, CEP78, CEP97, CETN2, CKAP5, CLASP1, CNTRL, CPAP, CSNK1D, CSNK1E, DCTN1, DCTN2, DCTN3, DYNC1H1, DYNC1I2, DYNLL1, HAUS1, HAUS2, HAUS3, HAUS4, HAUS5, HAUS7, HAUS8, HSP90AA1, IQCB1, KIF24, MAPRE1, NDE1, NEK2, NINL, ODF2, OFD1, PAFAH1B1, PCM1, PCNT, PLK4, PPP2R1A, PRKACA, PRKAR2B, SDCCAG8, SFI1, SSNA1, TUBA1A, TUBA4A, TUBB, TUBB4A, TUBB4B, YWHAE, YWHAG.